Text mining of the figure suggests these Homo sapiens genes: PIK3CA, STAT3, PIK3CB, STAT6, STAT5A, STAT2, STAT5B, JAK2, PIK3R4, PIK3CD, AKT2, PIK3R3, PIK3R5, AKT1, STAT1, PIK3CG, SART3, STAT4, AKT3, PIK3R6, PTPN11

Caption: GPCR signaling can be mediated by receptor-interacting proteins. A) Certain GPCR-interacting proteins can act as mediators of agonist-induced receptor signaling, independent of G protein- or arrestin-mediated signaling pathways. An example of this phenomenon is the interaction of the non-receptor tyrosine kinase Jak2 with the angiotensin AT1 receptor. Association of Jak2 with the phosphatase SHP-2 and stimulation of AT1 with angiotensin II together promote Jak2 association with the AT1 receptor and initiation of Jak2-dependent signaling. Activated Jak2 can phosphorylate members of the STAT family of transcription factors, leading to STAT dimerization, translocation into the nucleus, and regulation of genes controlling cell growth. B) In other cases, the agonist-dependent dissociation of an interacting protein from a GPCR can alter the activity of an intracellular signaling pathway. For example, the interaction between the p85 regulatory subunit of phosphatidylinositol 3-kinase (PI3K) and the somatostatin type II receptor (SSTR2) is disrupted by agonist stimulation, leading to reduced PI3K-mediated Akt signaling and suppression of cell survival pathways.
Paper: Fine-tuning of GPCR activity by receptor-interacting proteins. Stefanie L. Ritter, et al. Nat Rev Mol Cell Biol. ;10(12):819-830. PMC2825052, F1
Pathway figure: GPCR signaling can be mediated by receptor-interacting proteins
